OAS1 (Homo sapiens): relations recorded in HumanCyc
These relations were computed from reaction records, so a cited paper may support only one of the underlying steps.

OAS1 catalyses a step that follows the step catalysed by ATP5F1A [PMID 3753689, 12110673]; ATP5F1B [PMID 3753689, 12110673]; ATP5F1C [PMID 3753689, 12110673]; ATP5F1D [PMID 3753689, 12110673]; ATP5F1E [PMID 3753689, 12110673]; ATP5MC1 [PMID 3753689, 12110673]; ATP5MC2 [PMID 3753689, 12110673]; ATP5MC3 [PMID 3753689, 12110673]; ATP5ME [PMID 3753689, 12110673]; ATP5MF [PMID 3753689, 12110673]; ATP5MG [PMID 3753689, 12110673]; ATP5PB [PMID 3753689, 12110673]; ATP5PD [PMID 3753689, 12110673]; ATP5PF [PMID 3753689, 12110673]; ATP5PO [PMID 3753689, 12110673]; ATP6V0A1 [PMID 3753689, 9572882, 9916796, 10888887, 18157129, 18632794 and 1 more]; ATP6V0B [PMID 3753689, 9572882, 9916796, 10888887, 18157129, 18632794 and 1 more]; ATP6V0C [PMID 3753689, 9572882, 9916796, 10888887, 18157129, 18632794 and 1 more]; ATP6V0D1 [PMID 3753689, 9572882, 9916796, 10888887, 18157129, 18632794 and 1 more]; ATP6V0E1 [PMID 3753689, 9572882, 9916796, 10888887, 18157129, 18632794 and 1 more]; ATP6V1A [PMID 3753689, 9572882, 9916796, 10888887, 18157129, 18632794 and 1 more]; ATP6V1B2 [PMID 3753689, 9572882, 9916796, 10888887, 18157129, 18632794 and 1 more]; ATP6V1C1 [PMID 3753689, 9572882, 9916796, 10888887, 18157129, 18632794 and 1 more]; ATP6V1D [PMID 3753689, 9572882, 9916796, 10888887, 18157129, 18632794 and 1 more]; ATP6V1E1 [PMID 3753689, 9572882, 9916796, 10888887, 18157129, 18632794 and 1 more].
OAS1 catalyses a step that follows the step catalysed by ATP6V1F [PMID 3753689, 9572882, 9916796, 10888887, 18157129, 18632794 and 1 more]; ATP6V1G1 [PMID 3753689, 9572882, 9916796, 10888887, 18157129, 18632794 and 1 more]; ATP6V1H [PMID 3753689, 9572882, 9916796, 10888887, 18157129, 18632794 and 1 more]; ATPAF1 [PMID 3753689, 12110673]; ATPAF2 [PMID 3753689, 12110673]; MT-ATP6 [PMID 3753689, 12110673]; MT-ATP8 [PMID 3753689, 12110673]; NUDT10 [PMID 3753689, 12121577]; NUDT11 [PMID 3753689, 12121577]; NUDT5 [PMID 3753689, 27257257]; PKLR [PMID 1896471, 2040271, 3126495, 3350819, 3753689, 9880533 and 15 more]; PKM [PMID 1854723, 1896471, 2040271, 3126495, 3350819, 3753689 and 16 more]; VDAC1 [PMID 3753689, 15732009, 22858589]; VDAC2 [PMID 3753689]; VDAC3 [PMID 3753689]; VPS9D1 [PMID 3753689, 12110673].
OAS1 controls consumption of ATP(4-) [PMID 3350819, 3753689, 9880533, 10464285, 11986302, 17804500 and 7 more].
OAS1 controls production of pppA2'p5'A2'p5'A [PMID 3753689].